MetaCyc pathway: inosine-5'-phosphate biosynthesis II

6 reactions in ModelSEED biochemistry, ordered through shared intermediates.

1. rxn00832 | IMP 1,2-hydrolase (decyclizing) | H2O + IMP => FAICAR | EC 2.1.2.3, 3.5.4.10
2. rxn03137 | 10-Formyltetrahydrofolate:5'-phosphoribosyl-5-amino-4-imidazolecarboxamide formyltransferase | 10-Formyltetrahydrofolate + AICAR <=> Tetrahydrofolate + FAICAR | EC 2.1.2.3; dG'0 2.2 +/- 0.0 kcal/mol (openTECR)
3. rxn02938 | 1-(5-phospho-D-ribosyl)-5-amino-4-imidazolecarboxylate carboxy-lyase | H+ + 5'-Phosphoribosyl-4-carboxy-5-aminoimidazole <=> CO2 + AIR | EC 4.1.1.21
4. rxn03147 | 1-(5-Phosphoribosyl)-5-amino-4-carboxyimidazole:L-aspartate ligase (ADP-forming) | ATP + L-Aspartate + 5'-Phosphoribosyl-4-carboxy-5-aminoimidazole => ADP + Phosphate + 2 H+ + SAICAR | EC 6.3.2.6
5. rxn03136 | 1-(5'-Phosphoribosyl)-5-amino-4-(N-succinocarboxamide)-imidazole AMP-lyase | SAICAR <=> Fumarate + AICAR | EC 4.3.2.2; dG'0 3.7 +/- 0.0 kcal/mol (openTECR)
6. rxn44635 | 5-aminoimidazole-4-carboxamide ribonucleotide transformylase | AICAR + FORMYL-THF-GLU-N <=> FAICAR + THF-GLU-N | EC 2.1.2.3

Classes: Inosine-5'-phosphate Biosynthesis; Purine Riboucleotide De Novo Biosynthesis; Purine Nucleotide De Novo Biosynthesis; Purine Nucleotide Biosynthesis; Nucleoside and Nucleotide Biosynthesis

Contained in: superpathway of purine nucleotides de novo biosynthesis I